ATF6-mediated transcription
KEGG network element N01015, Homo sapiens
Type: Reference

Definition
ATF6 => (DDIT3,XBP1,HSPA5)

Steps
1. ATF6 induces expression of (DDIT3,XBP1,HSPA5).

Genes
- ATF6; activating transcription factor 6 (GeneID 22926)
- DDIT3; DNA damage inducible transcript 3 (GeneID 1649)
- XBP1; X-box binding protein 1 (GeneID 7494)
- HSPA5; heat shock protein family A (Hsp70) member 5 (GeneID 3309)

Network maps
- Unfolded protein response (nt06534)
- Alzheimer disease (nt06460)
- Parkinson disease (nt06463)
- Amyotrophic lateral sclerosis (nt06464)
- Pathways of neurodegeneration (nt06466)

Pathways
- Protein processing in endoplasmic reticulum (hsa04141)

References
- Walter P and Ron D. The unfolded protein response: from stress pathway to homeostatic regulation. Science 334:1081-6 (2011) doi:10.1126/science.1209038
- Kim I et al. Cell death and endoplasmic reticulum stress: disease relevance and therapeutic opportunities. Nat Rev Drug Discov 7:1013-30 (2008) doi:10.1038/nrd2755
- Deldicque L. Endoplasmic reticulum stress in human skeletal muscle: any contribution to sarcopenia? Front Physiol 4:236 (2013) doi:10.3389/fphys.2013.00236
- Basseri S and Austin RC. Endoplasmic reticulum stress and lipid metabolism: mechanisms and therapeutic potential. Biochem Res Int 2012:841362 (2012) doi:10.1155/2012/841362
